Glycine biosynthesis in Rhodopseudomonas palustris (strain ATCC BAA-98 / CGA009)

Class: Amino-acid biosynthesis

Sub-pathway: glycine from L-serine
Step 1 of 1: Serine hydroxymethyltransferase 1, gene glyA1 (RPA2724), UniProt Q6N693, EC 2.1.2.1
  (6R)-5,10-methylene-5,6,7,8-tetrahydrofolate + glycine + H2O = (6S)-5,6,7,8-tetrahydrofolate + L-serine [RHEA:15481]
  Cofactors: pyridoxal 5'-phosphate
  Location: Cytoplasm
  Function: Catalyzes the reversible interconversion of serine and glycine with tetrahydrofolate (THF) serving as the one-carbon carrier. This reaction serves as the major source of one-carbon groups required for the biosynthesis of purines, thymidylate, methionine, and other important biomolecules. Also exhibits THF-independent aldolase activity toward beta-hydroxyamino acids, producing glycine and aldehydes, via a retro-aldol mechanism.
  Evidence for the pathway: by sequence model
Step 1 of 1: Serine hydroxymethyltransferase 2, gene glyA2 (RPA2796), UniProt Q6N622, EC 2.1.2.1
  (6R)-5,10-methylene-5,6,7,8-tetrahydrofolate + glycine + H2O = (6S)-5,6,7,8-tetrahydrofolate + L-serine [RHEA:15481]
  Cofactors: pyridoxal 5'-phosphate
  Location: Cytoplasm
  Function: Catalyzes the reversible interconversion of serine and glycine with tetrahydrofolate (THF) serving as the one-carbon carrier. This reaction serves as the major source of one-carbon groups required for the biosynthesis of purines, thymidylate, methionine, and other important biomolecules. Also exhibits THF-independent aldolase activity toward beta-hydroxyamino acids, producing glycine and aldehydes, via a retro-aldol mechanism.
  Evidence for the pathway: by sequence model
